One subsystem of Kulyashov2020 - Genome-Scale Metabolic Model for Geobacillus icigianus (BioModels BIOMD0000001091), a genome-scale metabolic model of Geobacillus icigianus: 3 reactions and 10 genes.
The model assigns no subsystems; reactions are grouped by the KEGG pathway of their KEGG reaction, so a group may be only a fragment of its pathway.

1. trans-3-Chloro-2-propene-1-ol:NAD+ oxidoreductase, EC 1.1.1.1
   trans-3-Chloro-2-propene-1-ol + NAD ⇌ 3-Chloroallyl aldehyde + H+ + NADH  (cytosol)
   Genes: KFX34733.1 and KFX34691.1 and KFX31005.1 and KFX31594.1 and EP10_06275 and EP10_06035 and KFX36073.1 and EP10_18160
   KEGG R05233; MetaNetX MNXR109409

2. cis-3-chloro-2-propene-1-ol:NAD+ oxidoreductase, EC 1.1.1.1
   cis-3-Chloro-2-propene-1-ol + NAD ⇌ cis-3-Chloroallyl aldehyde + H+ + NADH  (cytosol)
   Genes: KFX34733.1 and KFX34691.1 and KFX31005.1 and KFX31594.1 and EP10_06275 and EP10_06035 and KFX36073.1 and EP10_18160
   KEGG R05234; MetaNetX MNXR109410

3. dichloromethane chloride-lyase (adding H2O; chloride-hydrolysing; formaldehyde-forming), EC 4.5.1.3
   Dichloromethane + H2O ⇌ 2 Cl- + Formaldehyde + 2 H+  (cytosol)
   Genes: KFX35093.1 and EP10_05020
   Rhea 15400; KEGG R00603; MetaNetX MNXR106600

Subsystem: Chloroalkane and chloroalkene degradation